Reaction: fumarate [side 1] = fumarate [side 2]
Mass and charge balanced. Transport between compartments.
Compounds:
- fumarate (MNXM737340; chebi:29806), C4H2O4, charge -2, SMILES O=C([O-])/C=C/C(=O)[O-]

The same reaction in each source database:
- BiGG: Fumarate [model boundary] = Fumarate [extracellular]
- BiGG: Fumarate [cytosol] = Fumarate [periplasm]
- BiGG: Fumarate [periplasm] = Fumarate [extracellular]
- BiGG: Fumarate [cytosol] = Fumarate [extracellular]
- BiGG: Fumarate [model boundary] = Fumarate [cytosol]
- ModelSEED: Fumarate [inside] = Fumarate [outside]
- ModelSEED: Fumarate [outside] = Fumarate [inside]
- VMH: Fumarate [cytosol] => Fumarate [extracellular]
- VMH: Fumarate [extracellular] => Fumarate [periplasm]
- VMH: Fumarate [cytosol] => Fumarate [periplasm]
- VMH: Fumarate [extracellular] => Fumarate [cytosol]

Names: Fumarate exchange; Fumarate transport via diffusion in (periplasm); Fumarate transport via diffusion (extracellular to periplasm); Fumarate transport via diffusion (reversible); EX fum e; EX_fum_e; FUMtex; Fumarate transport via diffusion; TRANS-RXNAVI-26408.ce.brachyexp.FUM_FUM; FumEquiv; TR_met830_c_v; TR_met830_c_p

Source identifiers: BiGG EX_fum_e, BiGG FUMt1pp, BiGG FUMtex, BiGG FUMtr, BiGG SK_fum_c, ModelSEED rxn08544, ModelSEED rxn11013, ModelSEED rxn30673, ModelSEED rxn33661, ModelSEED rxn33665, VMH FUMt, VMH FUMtex, VMH FUMtpp, VMH FUMtr
MetaNetX MNXR153631
